Curated chemical-gene interactions, Comparative Toxicogenomics Database
Organism: Sigmodon hispidus

Interactions in context:
- [the compound co-treated with Chlorodiphenyl (54% Chlorine)] results in increased expression of and results in increased activity of CYP1A protein (PMID 15352474)

Compound: aroclor 1242 (MeSH C027423)
